closantel
Homo sapiens, Comparative Toxicogenomics Database, MeSH C023342

Closantel results in decreased activity of protein:
- SLC25A31, SLC25A4, SLC25A5, SLC25A6 (PMID 26746582)
